MNXR121709: reaction in the MetaNetX namespace

Reaction: 2-hydroxyethane-1-sulfonate + a reduced two electron carrier + O2 = sulfoacetaldehyde + Acceptor + 2 H2O
Not balanced or not checked.
EC numbers: 1.1.1

The same reaction in each source database:
- MetaCyc RXN-4261: isethionate + dioxygen + a reduced two electron carrier => sulfoacetaldehyde + 2 H2O + an oxidized electron carrier
- ModelSEED rxn42294: O2 + Isethionate + Donor-H2 = 2 H2O + Sulfoacetaldehyde + Acceptor
